A biosynthetic gene cluster
Organism: Cryptosporiopsis sp. 8999 (NCBI taxon 2572248)
Biosynthetic class: PKS, Iterative type I
Locus: MK182094.1. Evidence linking the locus to the compound: Knock-out studies
Annotation: completeness unknown, quality questionable.

Genes, in cluster order
- dmxL5 (QCL09086.1; 410 aa, + strand): DmxL5
- dmxL4 (QCL09087.1; 406 aa, - strand): DmxL4
- dmxL3 (QCL09088.1; 514 aa, - strand): DmxL3. predicted role: biosynthetic, additional; domains p450
- dmxL2 (QCL09089.1; 2406 aa, - strand): dmxL2. role: scaffold biosynthesis (shown by knock-out); domain order PKS_KS(Iterative-KS) - PKS_AT - PKS_DH - PKS_ER - PKS_KR - PKS_PP
- dmxL1 (QCL09090.1; 2299 aa, + strand): dmxL1. role: tailoring (shown by knock-out)
- dmx-nrPKS (QCL09091.1; 1781 aa, - strand): dmx-nrPKS. role: scaffold biosynthesis (shown by knock-out); domain order SAT - PKS_KS(Iterative-KS) - PKS_AT - PT - ACP
- dmxR1 (QCL09092.1; 322 aa, + strand): DmxR1. predicted role: biosynthetic, additional
- dmxR2 (QCL09093.1; 465 aa, + strand): DmxR2. predicted role: biosynthetic, additional; domains Transferase
- dmxR3 (QCL09094.1; 255 aa, - strand): DmxR3. predicted role: biosynthetic, additional; domain order PKS_KR
- dmxR4 (QCL09095.1; 564 aa, - strand): DmxR4. predicted role: transport
- dmxR5 (QCL09096.1; 508 aa, + strand): dmxR5. role: tailoring (shown by knock-out); domains p450
- dmxR6 (QCL09097.1; 446 aa, + strand): dmxR6. role: tailoring (shown by knock-out)
- dmxR7 (QCL09098.1; 238 aa, - strand): DmxR7
- dmxR8 (QCL09099.1; 324 aa, + strand): DmxR8. predicted role: biosynthetic, additional; domain order PKS_KR
- dmxR9 (QCL09100.1; 517 aa, - strand): DmxR9. predicted role: other
- dmxR10 (QCL09101.1; 150 aa, + strand): DmxR10
- dmxR11 (QCL09102.1; 262 aa, + strand): DmxR11
- dmxR12 (QCL09103.1; 246 aa, + strand): DmxR12
- dmxR13 (QCL09104.1; 458 aa, - strand): dmxR13. role: tailoring (shown by knock-out); domains Transferase
- dmxR14 (QCL09105.1; 436 aa, + strand): DmxR14
- dmxR15 (QCL09106.1; 146 aa, - strand): DmxR15
- dmxR16 (QCL09107.1; 171 aa, + strand): DmxR16
- dmxR17 (QCL09108.1; 160 aa, - strand): DmxR17
- dmxR18 (QCL09109.1; 264 aa, + strand): DmxR18. predicted role: biosynthetic, additional; domain order PKS_KR
- dmxR19 (QCL09110.1; 431 aa, - strand): DmxR19
- dmxR20 (QCL09111.1; 617 aa, - strand): DmxR20

Assembly line
Module 1 on dmx-nrPKS (PKS modular): ketosynthase - acyltransferase - ACP. iterative
Module 2 on dmxL2 (PKS modular): ketosynthase - acyltransferase - dehydratase - enoylreductase - ketoreductase - ACP. iterative

References: PMID 30996871, PMID 23642454

This cluster makes cryptosporioptide B, cryptosporioptide A, cryptosporioptide C (MIBiG BGC0002063).

Compounds
- cryptosporioptide B: C38H34O18, 779.1823 Da; SMILES CCC(C(=O)O)C(=O)O[C@H]1[C@@]2([C@@H](O2)C(=O)C3=C(C4=C(C=CC(=C4O)C5=C(C6=C(C=C5)O[C@]7([C@H]([C@@]8([C@@H](O8)C(=O)C7=C6O)C)OC(=O)CC(=O)O)C)O)O[C@@]13C)O)C; structure evidence: NMR; Mass spectrometry; database ids npatlas:NPA001897
- cryptosporioptide A: C36H30O18, 751.1502 Da; SMILES C[C@@]12[C@@H](O1)C(=O)C3=C(C4=C(C=CC(=C4O)C5=C(C6=C(C=C5)O[C@]7([C@H]([C@@]8([C@@H](O8)C(=O)C7=C6O)C)OC(=O)CC(=O)O)C)O)O[C@]3([C@H]2OC(=O)CC(=O)O)C)O; bioactivity: antibacterial; structure evidence: NMR; Mass spectrometry; database ids npatlas:NPA006231
- cryptosporioptide C: C40H38O18, 807.2137 Da; SMILES CCC(C(=O)O)C(=O)O[C@H]1[C@@]2([C@@H](O2)C(=O)C3=C(C4=C(C=CC(=C4O)C5=C(C6=C(C=C5)O[C@]7([C@H]([C@@]8([C@@H](O8)C(=O)C7=C6O)C)OC(=O)C(CC)C(=O)O)C)O)O[C@@]13C)O)C; structure evidence: NMR; Mass spectrometry; database ids npatlas:NPA024766